Pathway figure: TGF-Beta-IDO-SHP axis
Paper: The Role of Indoleamine 2, 3-Dioxygenase in Immune Suppression and Autoimmunity. Jacques C. Mbongue, et al. Vaccines (Basel). 2015 Sep;3(3):703-729. PMC4586474, F3
Automatic matches of the figure's words to Homo sapiens gene names (unchecked): IRAK1, IDO1, TGFB1, RELB, AHR, TLR4
Automatic matches of the figure's words to Mus musculus gene names (unchecked): Irak1, Ido1, Tgfb1, Relb, Ahr, Dre, Tlr4

Caption: The TGF-β-IDO-SHP axis. The TGF-β-IDO-SHP axis activates the non-canonical NF-κB pathway []. In splenocytes, SHP-1 inhibits the protein kinase IRAK1 and tips the balance of activation of the canonical versus non-canonical NF-κB signaling pathway in favor of the latter, resulting in upregulated production of type I interferon []. In addition to TGF-β, the aryl hydrocarbon receptor (AhR) has also been shown to play a role in IDO production [,]. Interestingly, kynurenines produced from IDO’s enzymatic activity can also bind and activate as an endogenous ligand, AhR [,]. Abbreviations: IFN (α β, γ,): interferon alpha, beta, gamma; TGF-β: transforming growth factor-beta; TNF: tumor necrosis factor; TLR4: toll-like receptor 4; TRAF: TNF-receptor associated factors; TRIF: TIR-domain-containing adapter-inducing interferon-β; SHP: orphan nuclear receptor small heterodimer partner; SMAD: extracellular signal transducers from TGF-β ligands to the nucleus; IRF (1, 3): and interferon regulatory factor 1,3.
